Caption: Summarized phenolic acids and flavonoids branch of the phenylpropanoid biosynthetic pathway.
Paper: Phenolic acids act as signaling molecules in plant-microbe symbioses. Santi M Mandal, et al. Plant Signal Behav. 2010 Apr;5(4):359-368. PMC2958585, F1
Pathway figure: Summarized phenolic acids and flavonoids branch of the phenylpropanoid biosynthetic pathway
